RPL24: innate immunity interactions
Curated in InnateDB. Organism: Homo sapiens.

- EED physically associates with RPL24 (physical association). anti bait coimmunoprecipitation, epithelial cell, prostate gland, PMID 24457600
- RNF2 (RING1B) physically associates with RPL24 (physical association). anti bait coimmunoprecipitation, epithelial cell, prostate gland, PMID 24457600